Regulated entity: KIF5C
Type: protein
Organism: Homo sapiens
Identifier: O60282
Protein name: Kinesin heavy chain isoform 5C

Curated causal relations that act on it:
- GRIP1 (Glutamate receptor-interacting protein 1) up-regulates the activity of KIF5C by binding.
  Evidence (PMID 31757889; Homo sapiens, brain): HAP1 and GRIP1 are kinesin-1 adaptors that have been implicated individually in the transport of vesicular cargoes in the dendrites of neurons. We find that HAP1a and GRIP1 form a protein complex in the brain, and co-operate to activate the kinesin-1 subunit KIF5C in vitro
- HAP1 (Huntingtin-associated protein 1) up-regulates the activity of KIF5C by binding.
  Evidence (PMID 31757889; Homo sapiens): HAP1 and GRIP1 are kinesin-1 adaptors that have been implicated individually in the transport of vesicular cargoes in the dendrites of neurons. We find that HAP1a and GRIP1 form a protein complex in the brain, and co-operate to activate the kinesin-1 subunit KIF5C in vitro
- JNK (protein family: MAPK8, MAPK9, MAPK10) up-regulates the activity of KIF5C by phosphorylation at Ser176 (CTERFVSsPEEVMDV).
  Evidence (PMID 27013971; Homo sapiens, brain): JNK phosphorylates KIF5C on S176 in the motor domain; a site that we show is phosphorylated in brain. In the peroxisome cargo-bound state, S176 phosphorylated KIF5C(1-560) transports to microtubule plus ends, whereas dephosphorylated KIF5C(1-560) is bound tightly to microtubules resulting in an immobile state. As a consequence, phosphorylation of S176 can facilitate plus-end cargo transport by KIF5C(1-560).
- MAPK10 (Mitogen-activated protein kinase 10) down-regulates the activity of KIF5C by phosphorylation at Ser176 (CTERFVSsPEEVMDV).
  Evidence (PMID 19525941; in vitro): Mass spectrometry identified a residue in the kinesin-1 motor domain that was phosphorylated by JNK3 and this modification reduced kinesin-1 binding to microtubules. JNK3 phosphorylates kinesin-1 at Ser176